A lipid-related gene of Arabidopsis thaliana (LIPID MAPS Proteome Database).

Summary: related to lipid transfer proteins
GO function: lipid transporter activity (ISS)
GO process: lipid transport (ISS); pollen sperm cell differentiation (TAS)
GO component: endoplasmic reticulum lumen (TAS)
Domains: Bifunctional inhibitor/plant lipid transfer protein/seed storage helical domain

This is A7, lipid transfer protein-related (Arabidopsis thaliana).